Reaction: Caldesmon + Myosin heavy chain <-> Caldesmon-HMM complex (SABIO-RK)

Gallus gallus: enzyme, CALD1 (P12957), MYH11 (P10587). Source: Calcium-dependent regulation of the caldesmon-heavy meromyosin interaction by caltropin (PMID 8218186).
  - Myosin heavy chain + Caldesmon => Caldesmon-HMM complex; tissue gizzard smooth muscle